Organism: Mus musculus

Ligands in cell-cell communication lists:
- Gal (Galanin peptides): listed by Baccin 2020, CellChatDB v2, ConnectomeDB2025, LIANA mouse consensus, NicheNet v1, OmniPath ligrecextra; GALANIN signalling; secreted signaling; KEGG: mmu04080; inferred from the human pair; stimulation; secreted ligand; curators' verdict: not expressed; PMID 9722565, 9832121, 9880084
- Galp (Galanin-like peptide): listed by Baccin 2020, CellChatDB v2, ConnectomeDB2025, LIANA mouse consensus, NicheNet v1, OmniPath ligrecextra; GALANIN signalling; secreted signaling; inferred from the human pair; stimulation; secreted ligand; curators' verdict: not expressed; PMID 23233848, 15944009, 9832121
- Agt (Angiotensinogen): listed by NicheNet v1; predicted
- Anxa1 (Annexin A1): listed by NicheNet v1; predicted
- Apln (Apelin): listed by NicheNet v1; predicted
- App (Amyloid-beta precursor protein): listed by NicheNet v1; predicted
- C3 (Complement C3): listed by NicheNet v1; predicted
- Ccl19 (C-C motif chemokine 19): listed by NicheNet v1; predicted
- Ccl20 (C-C motif chemokine 20): listed by NicheNet v1; predicted
- Ccl21a (C-C motif chemokine 21a): listed by NicheNet v1; predicted
- Ccl25 (C-C motif chemokine 25): listed by NicheNet v1; predicted
- Ccl28 (C-C motif chemokine 28): listed by NicheNet v1; predicted
- Ccl5 (C-C motif chemokine 5): listed by NicheNet v1; predicted
- Cort (Cortistatin): listed by NicheNet v1; predicted
- Cxcl1 (Growth-regulated alpha protein): listed by NicheNet v1; predicted
- Cxcl10 (C-X-C motif chemokine 10): listed by NicheNet v1; predicted
- Cxcl11 (C-X-C motif chemokine 11): listed by NicheNet v1; predicted
- Cxcl12 (Stromal cell-derived factor 1): listed by NicheNet v1; predicted
- Cxcl13 (C-X-C motif chemokine 13): listed by NicheNet v1; predicted
- Cxcl16 (C-X-C motif chemokine 16): listed by NicheNet v1; predicted
- Cxcl2 (C-X-C motif chemokine 2): listed by NicheNet v1; predicted
- Cxcl5 (C-X-C motif chemokine 5): listed by NicheNet v1; predicted
- Cxcl9 (C-X-C motif chemokine 9): listed by NicheNet v1; predicted
- Gm13306: listed by NicheNet v1; predicted
- Hc: listed by NicheNet v1; predicted
- Hebp1 (Heme-binding protein 1): listed by NicheNet v1; predicted
- Insl5 (Insulin-like peptide INSL5): listed by NicheNet v1; predicted
- Kng1 (Kininogen-1): listed by NicheNet v1; predicted
- Nms (Neuromedin-S): listed by NicheNet v1; predicted
- Nmu (Neuromedin-U): listed by NicheNet v1; predicted
- Npb (Neuropeptide B): listed by NicheNet v1; predicted
- Npw: listed by NicheNet v1; predicted
- Npy (Pro-neuropeptide Y): listed by NicheNet v1; predicted
- Pdyn (Proenkephalin-B): listed by NicheNet v1; predicted
- Penk (Proenkephalin-A): listed by NicheNet v1; predicted
- Pf4 (Platelet factor 4): listed by NicheNet v1; predicted
- Pmch (Pro-MCH): listed by NicheNet v1; predicted
- Pnoc (Prepronociceptin): listed by NicheNet v1; predicted
- Pomc (Pro-opiomelanocortin): listed by NicheNet v1; predicted
- Ppbp: listed by NicheNet v1; predicted
- Ppy (Pancreatic polypeptide prohormone): listed by NicheNet v1; predicted
- Pyy (Peptide YY): listed by NicheNet v1; predicted
- Rln3 (Relaxin-3): listed by NicheNet v1; predicted
- Saa1 (Serum amyloid A-1 protein): listed by NicheNet v1; predicted
- Spx (Spexin): listed by ConnectomeDB2025; PMID 24517231, 30305242
- Sst (Somatostatin): listed by NicheNet v1; predicted

Receptor: Galr3
Protein name: Galanin receptor type 3